A human disease entry

[Genes]
- (MGCA1) AUH (AU RNA binding methylglutaconyl-CoA hydratase)
- (MGCA2) TAFAZZIN (tafazzin, phospholipid-lysophospholipid transacylase)
- (MGCA3) OPA3 (outer mitochondrial membrane lipid metabolism regulator OPA3)
- (MGCA5) DNAJC19 (DnaJ heat shock protein family (Hsp40) member C19)
- (MGCA6) SERAC1 (serine active site containing 1)
- (MGCA7A/7B) CLPB (ClpB family mitochondrial disaggregase)
- (MGCA8) HTRA2 (HtrA serine peptidase 2)
- (MGCA9) TIMM50 (translocase of inner mitochondrial membrane 50)

[Pathways]
- Valine, leucine and isoleucine degradation (hsa00280)

[Networks]
- Valine, leucine and isoleucine degradation (nt06024)

This disease is 3-Methylglutaconic aciduria.
KEGG disease H00754
Category: Inherited metabolic disorder

3-Methylglutaconic aciduria (MGCA) is a group of metabolic disorders characterized by increased urinary excretion of 3-methylglutaconic acid and 3-methylglutaric acid. Nine distinct forms of MGCA have been recognized.

[Subgroups]
- Barth syndrome (MGCA2)

[Classification]
- Human diseases in ICD-11 classification > 05 Endocrine, nutritional or metabolic diseases > Metabolic disorders > Inborn errors of metabolism > 5C50  Inborn errors of amino acid or other organic acid metabolism
- Pathway-based classification of diseases > Amino acid metabolism > nt06024  Valine, leucine and isoleucine degradation

[Cross-references]
- ICD-11: 5C50.E0
- MeSH: C579867 C562801 C535311 C565706
- OMIM: 250950 258501 610198 614739 619835 616271 617248 617698

[References]
- Gunay-Aygun M. 3-Methylglutaconic aciduria: a common biochemical marker in various syndromes with diverse clinical features. Mol Genet Metab 84:1-3 (2005) doi:10.1016/j.ymgme.2004.12.003
- IJlst L et al. 3-Methylglutaconic aciduria type I is caused by mutations in AUH. Am J Hum Genet 71:1463-6 (2002) PMID:12434311 [MGCA1]
- Bione S et al. A novel X-linked gene, G4.5. is responsible for Barth syndrome. Nat Genet 12:385-9 (1996) PMID:8630491 [MGCA2]
- Huizing M et al. OPA3, mutated in 3-methylglutaconic aciduria type III, encodes two transcripts targeted primarily to mitochondria. Mol Genet Metab 100:149-54 (2010) PMID:20350831 [MGCA3]
- Davey KM et al. Mutation of DNAJC19, a human homologue of yeast inner mitochondrial membrane co-chaperones, causes DCMA syndrome, a novel autosomal recessive Barth syndrome-like condition. J Med Genet 43:385-93 (2006) PMID:16055927 [MGCA5]
- Sarig O et al. Infantile mitochondrial hepatopathy is a cardinal feature of MEGDEL syndrome (3-methylglutaconic aciduria type IV with sensorineural deafness, encephalopathy and Leigh-like syndrome) caused by novel mutations in SERAC1. Am J Med Genet A 161A:2204-15 (2013) PMID:23918762 [MGCA6]
- Wortmann SB et al. Neutropenia and intellectual disability are hallmarks of biallelic and de novo CLPB deficiency. Genet Med 23:1705-1714 (2021) PMID:34140661 [MGCA7A]
- Wortmann SB et al. CLPB mutations cause 3-methylglutaconic aciduria, progressive brain atrophy, intellectual disability, congenital neutropenia, cataracts, movement disorder. Am J Hum Genet 96:245-57 (2015) PMID:25597510 [MGCA7B]
- Mandel H et al. Deficiency of HTRA2/Omi is associated with infantile neurodegeneration and 3-methylglutaconic aciduria. J Med Genet 53:690-6 (2016) PMID:27208207 [MGCA8]
- Shahrour MA et al. Mitochondrial epileptic encephalopathy, 3-methylglutaconic aciduria and variable complex V deficiency associated with TIMM50 mutations. Clin Genet 91:690-696 (2017) PMID:27573165 [MGCA9]
